Reaction catalysed:
- beta-D-fructose 2,6-bisphosphate + H2O = beta-D-fructose 2-phosphate + phosphate
Rhea reactions: beta-D-fructose 2,6-bisphosphate + H2O = beta-D-fructose 2-phosphate + phosphate (RHEA:13333)
Cofactors recorded on its proteins: Mg(2+) (1), Zn(2+) (1)

Swiss-Prot proteins (1 in 1 organisms):
- Saccharomyces cerevisiae (strain ATCC 204508 / S288c) (Baker's yeast): PHO8 (P11491)

This is EC 3.1.3.54, fructose-2,6-bisphosphate 6-phosphatase.
Class: Hydrolases (EC 3.-.-.-) > Acting on ester bonds (EC 3.1.-.-) > Phosphoric monoester hydrolases (EC 3.1.3.-)
Comments:
- cf. EC 3.1.3.46.
